Reaction: Feruloyl-CoA <=> 5-Hydroxyferuloyl-CoA
KEGG reaction R06584

Equation
Feruloyl-CoA <=> 5-Hydroxyferuloyl-CoA

Compounds
Feruloyl-CoA (C00406, C31H44N7O19P3S)
5-Hydroxyferuloyl-CoA (C12203, C31H44N7O20P3S)

Substrate-product pairs
Feruloyl-CoA / 5-Hydroxyferuloyl-CoA (RC00046)

Pathways
Phenylpropanoid biosynthesis (map00940)
Metabolic pathways (map01100)
Biosynthesis of secondary metabolites (map01110)
